Candidate Homo sapiens genes, from OCR of the figure and alias matching: HEYL, VAV2, LTBP4

Caption: The two representative networks by ingenuity pathway analysis (IPA) for differentially methylated whole gene set derived from HF-dNK-treated EVT. (a) Extracellular signal-regulated protein kinase 1 and 2 (Erk1/2) was centered in one of the top network pathways, and Claudin-4 (CLDN4) was revolved this pathway. (b) Protein kinase B (AKT) was centered in another top network pathway, and fucosyltransferase IV (FUT4) was revolved this pathway. The analyses indicate that the differentially methylated genes from HF-dNK-treated EVT are located in pathways related to cellular development, cellular function and maintenance, and cell-to-cell signaling and interaction, revolving around key cellular proteins AKT and Erk1/2. The color intensity of node indicates the degree of hyper- or hypo-methylation. Genes encoding for molecules in red are hypermethylated while those in green are hypomethylated relative to control EVT. The shape of each node denotes the molecule class displayed beside each figure. The nodal relationships indicated in solid lines denote direct while those in dashed lines denote indirect interactions. AGAP2: ArfGAP with GTPase domain, ankyrin repeat and PH domain 2; ARC: Activity-regulated cytoskeleton-associated protein; BCL3: B cell lymphoma 3 protein; BMP4: bone morphogenetic protein 4; CD3: cluster of differentiation 3; CD44: cluster of differentiation 44; CLIC3: chloride intracellular channel 3; CNTN1: contactin 1; CNTNAP1: contactin associated protein 1; DEF6: differentially expressed in FDCP 6 homolog; DNER: delta and notch-like epidermal growth factor-related receptor; FGFR3: fibroblast growth factor receptor 3; GPC1: glypican 1; HEYL: hes-related family bHLH transcription factor with YRPW motif-like; Hsp90: 90 kDa heat shock protein; IL4I1: interleukin 4 induced 1; ITGB7: intergrin, beta 7; JAK: janus kinase; JAK3: janus kinase 3; KCNJ6: potassium inwardly-rectifying channel, subfamily J, member 6; KLK7: kallikrein-related peptidase 7; LNPEP: leucyl/cystinyl aminopeptidase; LRP1B: low density lipoprotein receptor-related protein 1B; MAP6: microtubule-associated protein 6; MAPK: mitogen-activated protein kinase; MPL: myeloproliferative leukemia virus oncogene; NEUROD1: neuronal differentiation 1; NOTCH3: Notch homolog 3; PDGF BB: platelet-derived growth factor beta polypeptide homodimer; PELI2: pellino E3 ubiquitin protein ligase family member 2; PIP5K1C: phosphatidylinositol-4-phosphate 5-kinase, type I, gamma; PITX1: paired-like homeodomain 1; PLCB2: phospholipase C, beta 2; PTCRA: pre T-cell antigen receptor alpha; RASAL1: RAS protein activator like 1; ROCK: rho-associated, coiled-coil-containing protein kinase; S100A16: S100 calcium binding protein A16; SALL4: spalt-like transcription factor 4; Shc: SHC (Src homology 2 domain containing) transforming protein; SLC8A1: solute carrier family 8 (sodium/calcium exchanger), member 1; SORCS1: sortilin-related VPS10 domain containing receptor 1; STAT: signal transducer and activator of transcription; STAT5a/b: signal transducer and activator of transcription 5a/b; TCR: T cell receptor; TRIP6: thyroid hormone receptor interactor 6; UNC13A: protein unc-13 homolog A; VAV2: vav 2 guanine nucleotide exchange factor.
Paper: Genome-wide DNA methylation identifies trophoblast invasion-related genes: Claudin-4 and Fucosyltransferase IV control mobility via altering matrix metalloproteinase activity. Yuxiang Hu, et al. Mol Hum Reprod. 2015 May;21(5):452-465. PMC4407676, F2
Pathway figure: The two representative networks by ingenuity pathway analysis (IPA) for differentially methylated whole gene set derived from HF-dNK-treated EVT
